Pathway figure: Structural and molecular biology of hepatitis E virus
Paper: Structural and molecular biology of hepatitis E virus. Bo Wang, et al. Comput Struct Biotechnol J. 2021;19:1907-1916. PMC8079827, F5
Automatic matches of the figure's words to Homo sapiens gene names (unchecked): HSPG2, SDC2, ASZ1, NCKIPSD, AHI1, RAB7A, RAB7B, RAB5A, CLTA, CLTB, CLTC

Caption: Proposed life cycle of hepatitis E virus (HEV). (1) Non-enveloped HEV (neHEV) particles bind to heparan sulfate proteoglycans (HSPGs) on the surface of liver cells and enter via an as yet unidentified specific cellular receptor; (2) Quasi-enveloped HEV (eHEV) particles enters liver cells via dynamin-dependent, clathrin-mediated endocytosis, which requires small GTPases Ras-related proteins Rab5 and Rab7; (3) The viral genomic RNA is released to cytosol after uncoating of capsid protein with an unknown process; (4) The viral genomic RNA directly serves as mRNA for ORF1 polyprotein translation, and also synthesizes a complementary negative-sense RNA to serve as a template for HEV replication; (5) The intermediate negative-sense RNA then serves as a template for transcription of full-length genomic as well as subgenomic mRNAs (sgRNAs); (6) More ORF1 polyproteins are translated from the full-length genomic RNA, and the ORF2 capsid protein and ORF3 multifunctional protein are translated from the sgRNAs; (7) ORF2 and ORF3 undergoes post-translational modifications such as glycosylation, phosphorylation, and palmitoylation; (8) ORF2 capsid protein self-assembles into virus-like particles (VLPs) and binds to newly synthesized positive-sense genomic RNA to form progeny HEV virions; (9) ORF3 regulates the host environment through interaction with a number of cellular proteins to promote viral replication and virion secretion. Specifically, ORF3 binds to TSG101 involved in the ESCRT pathway, facilitating the budding of nascent virions into multivesicular bodies, which fuse with the plasma membrane, and the virions are released from the liver cells either into the bloodstream as eHEV or in the bile duct as neHEV. The figure is created with Biorender.com.
